Pyrroloquinoline quinone biosynthesis in Kluyvera intermedia (Enterobacter intermedius)

Class: Cofactor biosynthesis

Member: Coenzyme PQQ synthesis protein A, gene pqqA, UniProt P59726
  Function: Required for coenzyme pyrroloquinoline quinone (PQQ) biosynthesis. PQQ is probably formed by cross-linking a specific glutamate to a specific tyrosine residue and excising these residues from the peptide (By similarity).
Member: PqqA binding protein, gene pqqD, UniProt P59725
  Function: Functions as a PqqA binding protein and presents PqqA to PqqE, in the pyrroloquinoline quinone (PQQ) biosynthetic pathway.
Member: PqqA peptide cyclase, gene pqqE, UniProt P59748, EC 1.21.98.4
  [PQQ precursor protein] + S-adenosyl-L-methionine = E-Y cross-linked-[PQQ precursor protein] + 5'-deoxyadenosine + L-methionine + H(+) [RHEA:56836]
  Cofactors: [4Fe-4S] cluster
  Function: Catalyzes the cross-linking of a glutamate residue and a tyrosine residue in the PqqA protein as part of the biosynthesis of pyrroloquinoline quinone (PQQ).
  Evidence for the pathway: by sequence model
